Operon: rtpA to ycbK operon
Species: Bacillus subtilis 168
Database: SubtiWiki

Genes in order:
1. rtpA (BSU_02530): anti-TRAP
2. ycbK (BSU_02540): unknown

Transcription termination/ antitermination: T-box
Sigma factor: sigA
